Automatic matches of the figure's words to Homo sapiens gene names (unchecked): RAG1, GRB2, ERI1, JUN, TNF, TRAF2, GCK, FAS, DAXX, TAB2, ECSIT, NLK
Automatic matches of the figure's words to Mus musculus gene names (unchecked): Rag1, Grb2, Eri1, Jun, Tnf, tp, Traf2, Gck, Fas, Fasl, Daxx, Tab2, Ecsit, Nlk

Caption: Highlighted genes are targets predicted by 2 or more algorithms of the top 16 highest detected miRNAs (boxed in red; P = 1.86×10−6; 75 targets) showing overlap with genes expressed in the heart (highlighted; expression data 9 SD rat left ventricular myocardium samples from 2 microarray experiments, (GSE6943; GSM160095–100 & GSE6880; GSM158589–91; http://www.ncbi.nlm.nih.gov/gds).
Paper: Distinctive Profile of IsomiR Expression and Novel MicroRNAs in Rat Heart Left Ventricle. Mary K. McGahon, et al. PLoS One. 2013;8(6):e65809. PMC3683050, F11
Pathway figure: Distinctive Profile of IsomiR Expression and Novel MicroRNAs in Rat Heart Left Ventricle
